Kcnj16 (MGI:MGI:1314842)
GO-CAM causal activity model. Organism: Mus musculus.

Other statements:
- Kcnj16 (located in basolateral plasma membrane (part of cortical collecting duct)) [direct assay: PMID 20651251]
- Kcnj16 (located in basolateral plasma membrane (part of distal convoluted tubule)) [direct assay: PMID 20651251]
- Kcnj16 (located in basolateral plasma membrane (part of renal connecting tubule)) [direct assay: PMID 20651251]
- Kcnj16 (located in plasma membrane (part of main olfactory bulb glomerular layer; part of astrocyte)) [direct assay: PMID 15310750]
- Kcnj16 (located in plasma membrane (part of neocortex; part of astrocyte)) [direct assay: PMID 15310750]